Organism: Arabidopsis thaliana
Source: PlantGSEA

Genes (13):
AT1G35560, AT1G72010, AT2G37000, AT5G23280, AT5G41030, AT5G51910, TCP11, TCP14, TCP15, TCP16, TCP20, TCP8, TCP9

Gene list: TCP_TRANSCRIPTION_FACTOR_FAMILY_CLASS_I_SUBFAMILY
TCP transcription factor family ,Class I subfamily
Collection: other
